Chorismate biosynthesis in Methanoregula boonei (strain DSM 21154 / JCM 14090 / 6A8)

Class: Metabolic intermediate biosynthesis

Member: 3-phosphoshikimate 1-carboxyvinyltransferase, gene aroA (Mboo_1562), UniProt A7I8L8, EC 2.5.1.19
  3-phosphoshikimate + phosphoenolpyruvate => 5-O-(1-carboxyvinyl)-3-phosphoshikimate + phosphate [RHEA:21256]
  Location: Cytoplasm
  Evidence for the pathway: by sequence model

Sub-pathway: chorismate from D-erythrose 4-phosphate and phosphoenolpyruvate
Step 3 of 7: 3-dehydroquinate dehydratase, gene aroD (Mboo_1570), UniProt A7I8M6, EC 4.2.1.10
  3-dehydroquinate = 3-dehydroshikimate + H2O [RHEA:21096]
  Evidence for the pathway: by sequence model
